Schematic diagram illustrating insulin-induced PD-L1 up-regulation and EGF help in PD-L1 transport in colon CSCs
Insluin and epithelial growth factor (EGF) promote programmed death ligand 1(PD-L1) production and transport in colon cancer stem cells. Mingshui Chen, et al. BMC Cancer. 2019;19:153. PMC6377751, Fig. 7

Schematic diagram illustrating insulin-induced PD-L1 up-regulation and EGF help in PD-L1 transport in colon CSCs. Insulin binds to its receptor IR and activates the IRS which phosphorylate the PI3K. Activated PI3K can activate AKT through PIP3 and phosphorylate AKT. A downstream target of AKT is mTOR, that can lead to activation and translocation of possible S6K into the nucleus [, ] and subsequent start of the PD-L1 transcription and PD-L1 protein production. Cytoplasmic PD-L1 proteins will be transferred to cell membrane through EGF/EGFR-mediated transport or stabilization on the cell membrane. Because BEZ235 can inhibit both AKT and mTOR thus reduce PD-L1 production via this pathway
